MMFT-5 (cpd47965) in ModelSEED biochemistry

formula C44H67NO28, charge 0, mass 1058.003; SMILES CO[C@H]1[C@H](O[C@H]2[C@H](O)[C@@H](O)[C@H](Oc3ccc(CC4NC(=O)C(=O)C4(C)C)cc3)O[C@@H]2CO)O[C@H](CO)[C@@H](O[C@@H]2O[C@H](CO)[C@@H](O[C@@H]3O[C@H](CO)[C@@H](O[C@@H]4O[C@H](CO)[C@@H](O)[C@H](O)[C@H]4O)[C@H](O)[C@H]3O)[C@H](O)[C@H]2O)[C@@H]1O; InChIKey GKGYJOYOZNBDKB-FABVEUGMSA-N

Synonyms: [(beta-D-glucosyl)-(1->4)]3-(2-O-methyl-beta-D-glucosyl)-(1->4)-(beta-D-glucosyl)-O-mycofactocinone

MetaCyc CPD-22895

Formed in:
- UDP-glucose + MMFT-4 <=> UDP + H+ + MMFT-5 (rxn60724)
Consumed in:
- UDP-glucose + MMFT-5 <=> UDP + H+ + MMFT-6 (rxn58678)